Summary: cholesterol homeostasis pathways in astrocytes and glioma cells
LXRβ controls glioblastoma cell growth, lipid balance, and immune modulation independently of ABCA1. Deven Patel, et al. Sci Rep. 2019;9:15458. PMC6820787, Figure 8

Summary: cholesterol homeostasis pathways in astrocytes and glioma cells. (A) At high plating density, normal astrocytes lower cholesterol levels compared to sparsely plated cells by both increasing ABCA1 (Figure ) and by decreasing de novo synthesis through the mevalonate pathway. The factors that activate ABCA1 in dense normal astrocytes are not defined, but might involve inhibition of FAK. (B) Glioma tumor initiating cells at high density keep cholesterol levels equivalent to sparse through the net effects of multiple feedback loops. Unlike normal astrocytes, they generate new cholesterol by keeping the mevalonate pathway on. This cholesterol in turn is oxidized to oxysterols (Fig. ), which act as activating ligands for LXR. Activation of LXR then in turn keeps cholesterol levels in check (Fig. ) by increasing cholesterol efflux via upregulating ABCA1 RNA and protein (Figs and ) and through inhibition of the mevalonate pathway (Fig. ). This enables the cells to survive and proliferate under conditions in which normal astrocytes cells are contact inhibited (Fig. and ref.). (C) In the absence of LXR, intracellular cholesterol levels are high (Fig. ), likely due to low ABCA1 levels (Fig. ) and increased activity in the mevalonate pathway (Fig. ). This leads to decreased cell proliferation and viability, possibly due to toxic levels of cholesterol and/or oxysterols (Fig. ). (D) In the absence of ABCA1, net cholesterol levels are equivalent in sparse and dense cells and the glioma cells continue to proliferate and are viable at high density (Fig. ). While decreased ABCA1 should result in an accumulation of cholesterol due to decreased efflux, cholesterol is maintained at levels compatible with cell viability through feedback inhibition of the mevalonate pathway (Fig. ), possibly through increased LXR activation by accumulated oxysterols, or though feedback inhibition of transcription factors such as SREBP.
